Tyrosine metabolism in Ogataea polymorpha
Subsystem of hanpo-GEM, a genome-scale metabolic model of Ogataea polymorpha. It holds 33 reactions and 23 genes.

1. mitochondrial alcohol dehydrogenase (r_0165), EC 1.1.1.1
   acetaldehyde + H+ + NADH -> ethanol + NAD  (mitochondrion)
   Genes: Hanpo2_15412 or Hanpo2_82460 or OLD_rhto_RHTO_04708
   Evidence: PMID 12499363
   KEGG R00754

2. aldehyde dehydrogenase (2-methylbutanol, NAD) (r_0166), EC 1.1.1.-, 1.1.1.1, 1.1.1.284
   2-methylbutanal + H+ + NADH -> 2-methylbutanol + NAD  (cytoplasm)
   Genes: Hanpo2_15412 or Hanpo2_82460 or Hanpo2_97210
   Evidence: PMID 12702265

3. aldehyde dehydrogenase (2-methylbutanol, NAD) (r_0167), EC 1.1.1.1
   2-methylbutanal + H+ + NADH -> 2-methylbutanol + NAD  (mitochondrion)
   Genes: Hanpo2_15412 or Hanpo2_82460 or OLD_rhto_RHTO_04708
   Evidence: PMID 12499363

4. aldehyde dehydrogenase (2-phenylethanol, NAD) (r_0169), EC 1.1.1.-, 1.1.1.1, 1.1.1.284
   H+ + NADH + phenylacetaldehyde -> 2-phenylethanol + NAD  (cytoplasm)
   Genes: Hanpo2_15412 or Hanpo2_82460 or Hanpo2_97210
   Evidence: PMID 12702265
   KEGG R02611

5. aldehyde dehydrogenase (2-phenylethanol, NAD) (r_0170), EC 1.1.1.1
   H+ + NADH + phenylacetaldehyde -> 2-phenylethanol + NAD  (mitochondrion)
   Genes: Hanpo2_15412 or Hanpo2_82460 or OLD_rhto_RHTO_04708
   Evidence: PMID 12499363
   KEGG R02611

6. aldehyde dehydrogenase (3-aminopropanal, NAD) (r_0172), EC 1.2.1.3
   3-aminopropanal + H2O + NAD -> beta-alanine + 2 H+ + NADH  (cytoplasm)
   Genes: Hanpo2_16764 or Hanpo2_50694 or Hanpo2_92047 or Hanpo2_92307 or Hanpo2_94101 or Hanpo2_98060 or OLD_rhto_RHTO0S_21e01882g
   Evidence: PMID 12586697

7. aldehyde dehydrogenase (isoamyl alcohol, NAD) (r_0179), EC 1.1.1.-, 1.1.1.1, 1.1.1.284
   3-methylbutanal + H+ + NADH -> isoamylol + NAD  (cytoplasm)
   Genes: Hanpo2_15412 or Hanpo2_82460 or Hanpo2_97210
   Evidence: PMID 12702265
   KEGG R05685

8. aldehyde dehydrogenase (isoamyl alcohol, NAD) (r_0180), EC 1.1.1.1
   3-methylbutanal + H+ + NADH -> isoamylol + NAD  (mitochondrion)
   Genes: Hanpo2_15412 or Hanpo2_82460 or OLD_rhto_RHTO_04708
   Evidence: PMID 12499363
   KEGG R05685

9. aldehyde dehydrogenase (isobutyl alcohol, NAD) (r_0182), EC 1.1.1.-, 1.1.1.1, 1.1.1.284
   H+ + isobutyraldehyde + NADH -> isobutanol + NAD  (cytoplasm)
   Genes: Hanpo2_15412 or Hanpo2_82460 or Hanpo2_97210
   Evidence: PMID 12702265

10. aldehyde dehydrogenase (isobutyl alcohol, NAD) (r_0183), EC 1.1.1.1
   H+ + isobutyraldehyde + NADH -> isobutanol + NAD  (mitochondrion)
   Genes: Hanpo2_15412 or Hanpo2_82460 or OLD_rhto_RHTO_04708
   Evidence: PMID 12499363

11. aldehyde dehydrogenase (phenylacetaldehyde, NAD) (r_0185), EC 1.2.1.3
   H2O + NAD + phenylacetaldehyde -> 2 H+ + NADH + phenylacetic acid  (cytoplasm)
   Genes: Hanpo2_16764 or Hanpo2_50694 or Hanpo2_92047 or Hanpo2_92307 or Hanpo2_94101
   Evidence: PMID 8801420
   KEGG R02536

12. aldehyde dehydrogenase (tryptophol, NAD) (r_0186), EC 1.1.1.-, 1.1.1.1, 1.1.1.284
   H+ + indol-3-ylacetaldehyde + NADH -> NAD + tryptophol  (cytoplasm)
   Genes: Hanpo2_15412 or Hanpo2_82460 or Hanpo2_97210
   Evidence: PMID 12702265
   KEGG R02679

13. aldehyde dehydrogenase (tryptophol, NAD) (r_0187), EC 1.1.1.1
   H+ + indol-3-ylacetaldehyde + NADH -> NAD + tryptophol  (mitochondrion)
   Genes: Hanpo2_15412 or Hanpo2_82460 or OLD_rhto_RHTO_04708
   Evidence: PMID 12499363
   KEGG R02679

14. formaldehyde dehydrogenase (r_0443), EC 1.1.1.-, 1.1.1.1, 1.1.1.284
   formaldehyde + glutathione + NAD -> H+ + NADH + S-formylglutathione  (cytoplasm)
   Genes: Hanpo2_97210

15. succinate-semialdehyde dehydrogenase (NADP) (r_1023), EC 1.2.1.16
   H2O + NADP(+) + succinic semialdehyde -> 2 H+ + NADPH + succinate  (cytoplasm)
   Genes: Hanpo2_16609 or Hanpo2_16656 or Hanpo2_16764
   Evidence: PMID 11031268
   KEGG R00714

16. 2-aminoadipate transaminase (r_0018), EC 2.6.1.39, 2.6.1.57, 2.6.1.7
   2-oxoadipic acid + L-glutamate <-> 2-oxoglutarate + L-2-aminoadipate  (cytoplasm)
   Genes: Hanpo2_100208 or Hanpo2_15646 or Hanpo2_17449 or Hanpo2_81781 or Hanpo2_98096
   Evidence: PMID 10714900, 19342587
   KEGG R01939

17. aspartate transaminase (r_0216), EC 2.6.1.1
   2-oxoglutarate + L-aspartate <-> L-glutamate + oxaloacetate  (cytoplasm)
   Genes: Hanpo2_15884 or Hanpo2_96725
   Evidence: PMID 1859361
   KEGG R00355

18. histidinol-phosphate transaminase (r_0538), EC 2.6.1.9
   3-(imidazol-4-yl)-2-oxopropyl dihydrogen phosphate + L-glutamate -> 2-oxoglutarate + L-histidinol phosphate  (cytoplasm)
   Genes: Hanpo2_102119
   KEGG R03243

19. L-erythro-4-hydroxyglutamate:2-oxoglutarate aminotransferase (r_0681), EC 2.6.1.1
   2-oxoglutarate + erythro-4-hydroxy-L-glutamic acid -> 4-hydroxy-2-oxoglutarate + L-glutamate  (cytoplasm)
   Genes: Hanpo2_15884 or Hanpo2_96725

20. phenylalanine transaminase (r_0851), EC 2.6.1.39, 2.6.1.57
   2-oxoglutarate + L-phenylalanine <-> keto-phenylpyruvate + L-glutamate  (cytoplasm)
   Genes: Hanpo2_17449 or Hanpo2_98096 or OLD_rhto_RHTO_01136
   Evidence: PMID 9491082, 9491083
   KEGG R00694

21. phenylalanine transaminase (r_2117), EC 2.6.1.57, 2.6.1.7
   L-phenylalanine + pyruvate <-> keto-phenylpyruvate + L-alanine  (cytoplasm)
   Genes: Hanpo2_17449
   Evidence: PMID 9491082, 9491083
   KEGG R00694

22. tryptophan transaminase (r_2118), EC 2.6.1.57, 2.6.1.7
   keto-phenylpyruvate + L-tryptophan -> indole-3-pyruvate + L-phenylalanine  (cytoplasm)
   Genes: Hanpo2_17449
   Evidence: PMID 9491082, 9491083
   KEGG R00684

23. tyrosine transaminase (r_2119), EC 2.6.1.57, 2.6.1.7
   3-(4-hydroxyphenyl)pyruvate + L-alanine <-> L-tyrosine + pyruvate  (cytoplasm)
   Genes: Hanpo2_17449
   Evidence: PMID 9491082, 9491083
   KEGG R00734

24. tyrosine transaminase (r_1063), EC 2.6.1.39, 2.6.1.57
   3-(4-hydroxyphenyl)pyruvate + L-glutamate <-> 2-oxoglutarate + L-tyrosine  (cytoplasm)
   Genes: Hanpo2_17449 or Hanpo2_98096 or OLD_rhto_RHTO_01136
   Evidence: PMID 9491082, 9491083
   KEGG R00734

25. tryptophan transaminase (r_1056), EC 2.6.1.39, 2.6.1.57
   2-oxoglutarate + L-tryptophan -> indole-3-pyruvate + L-glutamate  (cytoplasm)
   Genes: Hanpo2_17449 or Hanpo2_98096 or OLD_rhto_RHTO_01136
   Evidence: PMID 9491082, 9491083
   KEGG R00684

26. alcohol dehydrogenase (ethanol to acetaldehyde) (r_0163), EC 1.1.1.1
   ethanol + NAD -> acetaldehyde + H+ + NADH  (cytoplasm)
   Genes: Hanpo2_15412 or Hanpo2_82460 or OLD_rhto_RHTO_00513
   Evidence: PMID 12702265
   KEGG R00754

27. alcohol dehydrogenase, (acetaldehyde to ethanol) (r_2115), EC 1.1.1.1
   acetaldehyde + H+ + NADH -> ethanol + NAD  (cytoplasm)
   Genes: Hanpo2_15412 or Hanpo2_82460
   Evidence: PMID 12499363
   KEGG R00754

28. acetaldehyde dehydrogenase (r_2116), EC 1.2.1.3
   acetaldehyde + H2O + NAD -> acetate + H+ + NADH  (cytoplasm)
   Genes: Hanpo2_16609 or Hanpo2_16656 or Hanpo2_16764 or Hanpo2_50694 or Hanpo2_92047 or Hanpo2_92307 or Hanpo2_94101 or Hanpo2_98060 or OLD_rhto_RHTO0S_21e01882g
   KEGG R00711

29. aspartate transaminase (r_0217), EC 2.6.1.1
   L-glutamate + oxaloacetate -> 2-oxoglutarate + L-aspartate  (mitochondrion)
   Genes: Hanpo2_15884 or Hanpo2_96725
   Evidence: PMID 1482685
   KEGG R00355

30. L-erythro-4-hydroxyglutamate:2-oxoglutarate aminotransferase (r_0682), EC 2.6.1.1
   2-oxoglutarate + erythro-4-hydroxy-L-glutamic acid -> 4-hydroxy-2-oxoglutarate + L-glutamate  (mitochondrion)
   Genes: Hanpo2_15884 or Hanpo2_96725

31. aspartate transaminase (r_0218), EC 2.6.1.1
   2-oxoglutarate + L-aspartate <-> L-glutamate + oxaloacetate  (peroxisome)
   Genes: Hanpo2_15884 or Hanpo2_96725
   Evidence: PMID 9288922
   KEGG R00355

32. tyrosine transaminase (r_1065), EC 2.6.1.1
   3-(4-hydroxyphenyl)pyruvate + L-glutamate -> 2-oxoglutarate + L-tyrosine  (peroxisome)
   Genes: Hanpo2_15884 or Hanpo2_96725
   KEGG R00734

33. L-erythro-4-hydroxyglutamate:2-oxoglutarate aminotransferase (r_0683), EC 2.6.1.1
   2-oxoglutarate + erythro-4-hydroxy-L-glutamic acid -> 4-hydroxy-2-oxoglutarate + L-glutamate  (peroxisome)
   Genes: Hanpo2_15884 or Hanpo2_96725

Genes: Hanpo2_100208, Hanpo2_15646, Hanpo2_17449, Hanpo2_81781, Hanpo2_98096, Hanpo2_15412, Hanpo2_82460, OLD_rhto_RHTO_00513, OLD_rhto_RHTO_04708, Hanpo2_97210, Hanpo2_16764, Hanpo2_50694, Hanpo2_92047, Hanpo2_92307, Hanpo2_94101, Hanpo2_98060, OLD_rhto_RHTO0S_21e01882g, Hanpo2_15884, Hanpo2_96725, Hanpo2_102119, OLD_rhto_RHTO_01136, Hanpo2_16609, Hanpo2_16656